EC 1.1.1.403: D-threitol dehydrogenase (NAD+) (BRENDA)
Reaction: D-threitol + NAD+ = D-erythrulose + NADH + H+
Class: Oxidoreductases > Acting on the CH-OH group of donors > With NAD+ or NADP+ as acceptor
Synonyms: D-threitol dehydrogenase, dthD
MetaCyc pathways: D-threitol degradation

Protein:
- Lipomyces starkeyi, Lipomyces starkeyi CBS 1807 [Nishimura 2006]
- dthD (A0QYC2); Mycolicibacterium smegmatis [Huang 2015]

Natural substrates and products:
- D-threitol + NAD+ -> D-erythrulose + NADH + H+; Mycolicibacterium smegmatis [Huang 2015]
- D-threitol + NAD+ -> D-erythrulose + NADH + H+ (best substrate); Lipomyces starkeyi, Lipomyces starkeyi CBS 1807 [Nishimura 2006]

Cofactors:
- NAD+; Mycolicibacterium smegmatis, Lipomyces starkeyi [Huang 2015, Nishimura 2006]

pH optimum:
- 10; Lipomyces starkeyi [Nishimura 2006]

Names used:
- D-threitol dehydrogenase; Mycolicibacterium smegmatis [Huang 2015]
- dthD; Mycolicibacterium smegmatis [Huang 2015]

References:
[Huang 2015] Huang, H.; Carter, M.S.; Vetting, M.W.; Al-Obaidi, N.; Patskovsky, Y.; Almo, S.C.; Gerlt, J.A. A general strategy for the discovery of metabolic pathways: D-threitol, L-threitol, and erythritol utilization in Mycobacterium smegmatis (2015), J. Am. Chem. Soc., 137, 14570-14573.
[Nishimura 2006] Nishimura, K.; Harada, T.; Arita, Y.; Watanabe, H.; Iwabuki, H.; Terada, A.; Naganuma, T.; Uzuka, Y. Identification of enzyme responsible for erythritol utilization and reaction product in yeast Lipomyces starkeyi (2006), J. Biosci. Bioeng., 101, 303-308.